heptanoyl-CoA + malonyl-[ACP] + H(+) = 3-oxononanoyl-[ACP] + CO2 + CoA
Rhea reaction RHEA:42260

Left side:
- heptanoyl-CoA [heptanoyl-CoA(4−)]: CHEBI:78811; formula C28H44N7O17P3S, charge -4; SMILES CCCCCCC(=O)SCCNC(=O)CCNC(=O)[C@H](O)C(C)(C)COP(=O)([O-])OP(=O)([O-])OC[C@H]1O[C@@H](n2cnc3c(N)ncnc32)[C@H](O)[C@@H]1OP(=O)([O-])[O-]
- malonyl-[ACP]: GENERIC:9623; reactive part O-(S-malonylpantetheine-4'-phosphoryl)-L-serine residue (CHEBI:78449)
- H(+) [hydron]: CHEBI:15378; formula H, charge 1; SMILES [H+]
Right side:
- 3-oxononanoyl-[ACP]: GENERIC:9944; reactive part O-(S-3-oxononanoylpantetheine-4'-phosphoryl)-L-serine residue (CHEBI:78826)
- CO2 [carbon dioxide]: CHEBI:16526; formula CO2, charge 0; SMILES O=C=O
- CoA [coenzyme A(4−)]: CHEBI:57287; formula C21H32N7O16P3S, charge -4; SMILES CC(C)(COP(=O)([O-])OP(=O)([O-])OC[C@H]1O[C@@H](n2cnc3c(N)ncnc32)[C@H](O)[C@@H]1OP(=O)([O-])[O-])[C@@H](O)C(=O)NCCC(=O)NCCS
Reaction SMILES (left to right): CCCCCCC(=O)SCCNC(=O)CCNC(=O)[C@H](O)C(C)(C)COP(=O)([O-])OP(=O)([O-])OC[C@H]1O[C@@H](N2C=NC3=C2N=CN=C3N)[C@H](O)[C@@H]1OP(=O)([O-])[O-].*N[C@@H](COP(=O)([O-])OCC(C)(C)[C@@H](O)C(=O)NCCC(=O)NCCSC(=O)CC(=O)[O-])C(*)=O.[H+]>>*N[C@@H](COP(=O)([O-])OCC(C)(C)[C@@H](O)C(=O)NCCC(=O)NCCSC(=O)CC(=O)CCCCCC)C(*)=O.O=C=O.CC(C)(COP(=O)([O-])OP(=O)([O-])OC[C@H]1O[C@@H](N2C=NC3=C2N=CN=C3N)[C@H](O)[C@@H]1OP(=O)([O-])[O-])[C@@H](O)C(=O)NCCC(=O)NCCS
Status: approved, chemically balanced.
Gene Ontology function: GO:0004315 3-oxoacyl-[acyl-carrier-protein] synthase activity
Specific form of: a fatty acyl-[ACP] + malonyl-[ACP] + H(+) = a 3-oxoacyl-[ACP] + holo-[ACP] + CO2 (RHEA:22836)

Enzymes curated in Swiss-Prot (2 proteins, 1 organisms):
- Bacillus subtilis (strain 168): fabHB, Beta-ketoacyl-[acyl-carrier-protein] synthase III 2 (O07600; physiological direction left-to-right; experimental; PMID:10629181); fabHA, Beta-ketoacyl-[acyl-carrier-protein] synthase III 1 (O34746; physiological direction left-to-right; experimental; PMID:10629181)

Literature: PMID:10629181
